Cyclobutanes
Homo sapiens, Comparative Toxicogenomics Database, MeSH D003503

Cyclobutanes results in increased activity of protein:
- NR1I3 (PMID 28927721)
